Regulon: RutR regulon
Species: Pseudomonas entomophila L48
Database: RegPrecise 3
Biological process: Pyrimidine utilization
Effector: Uracil
Regulator family: TetR
Regulator locus tag: PSEEN0679
Regulog: RutR - Pseudomonadaceae
Regulator type: Transcription factor
Regulation mode: repressor
Size: 8 genes in 3 operons
Method: comparative genomics reconstruction; positions are relative to the first gene's start codon

Regulated operons:
Operon COG0726-pucL-allA-COG3748-pbuT2-tsx2
  Site: AACTGACCAATCGGGCAAGT at -179 (score 6)
  COG0726 (PSEEN1685): putative polysaccharide deacetylase family protein
  pucL (PSEEN1684): Uricase (EC 1.7.3.3)
  allA (PSEEN1683): Ureidoglycolate hydrolase (EC 3.5.3.19)
  COG3748 (PSEEN1682): hypothetical protein, COG3748
  pbuT2 (PSEEN1681): Xanthine/uracil permease
  tsx2 (PSEEN1680): Nucleoside-binding outer membrane protein
Operon pbuT3
  Site: TCCTGACCCAGAAGTCAACA at -121 (score 4.7)
  pbuT3 (PSEEN1759): Xanthine/uracil permease
Operon tsx
  Sites: ACCTGACCGAACGCCCAACT at -349 (score 5.3); TACTGACCGCTCAGTCAATG at -229 (score 5.2); AGCTGACCCAAAAGACAAGA at -71 (score 5.2)
  tsx (PSEEN1679): Nucleoside-binding outer membrane protein
